# LldR - Moraxellaceae

Organism: Moraxellaceae
Source: RegPrecise 3
Regulator type: Transcription factor
Regulation mode: repressor
Genomes: Acinetobacter sp. ADP1 (4 genes); Acinetobacter baumannii AB0057 (4 genes)
Most common sites: AATTGGTATGACCAATA, AATTGGTAATACCAATT, TATTGGTCATACCAATT, CATTGATCTTACCAATA, AATTGGTCATACCAATT

Regulated gene orthologs, most conserved first:
- lldP (L-lactate permease): 2 of 2 genomes (ACIAD0106, AB57_0116)
- lldR (Lactate-responsive regulator LldR, GntR family): 2 of 2 genomes (ACIAD0107, AB57_0117)
- lldD (L-lactate dehydrogenase (EC 1.1.2.3)): 2 of 2 genomes (ACIAD0108, AB57_0118)
- dld (D-Lactate dehydrogenase (EC 1.1.2.5)): 2 of 2 genomes (ACIAD0109, AB57_0119)

Biological process: Lactate utilization
Effector: L-lactate
Regulator family: GntR/Others
